Comprehensive Analysis of ABA Effects on Ethylene Biosynthesis and Signaling during Tomato Fruit Ripening
Comprehensive Analysis of ABA Effects on Ethylene Biosynthesis and Signaling during Tomato Fruit Ripening. Wangshu Mou, et al. PLoS One. 2016;11(4):e0154072. PMC4839774, F4

Abbreviations are listed in , and other details are the same as in .

Candidate Homo sapiens genes, from OCR of the figure and alias matching: MAP2K4, SLC31A1, EBF1, EBF2, ERF, KLK15
